A network showing the reactions predicted from the eight source papers for the pantothenate and coenzyme A biosynthesis pathway
A text-mining system for extracting metabolic reactions from full-text articles. Jan Czarnecki, et al. BMC Bioinformatics. 2012;13:172-172. PMC3475109, F3

A network showing the reactions predicted from the eight source papers for the pantothenate and coenzyme A biosynthesis pathway. Squares are small molecules, circles are enzymes, and a pair of arrows is used to denote a single reaction (the first for the interaction substrate-enzyme, and the second for the interaction enzyme-product). Items labeled green are correct; items labeled red are incorrect. The number next to a reaction indicates the number of times that reaction was extracted from the set of source texts. The reactions on the right-hand side of the figure (lying outside the blue rectangle) are reactions extracted by our algorithm that are not part of the manually-annotated pantothenate and coenzyme A biosynthesis pathway from EcoCyc given in Figure .
